Disease: Botulism
KEGG disease H00339
Category: Bacterial infectious disease

Botulism is an acute neuroparalytic illness caused by a botulinum toxin produced by Clostridium botulinum, an anaerobic, gram-positive bacterium. Botulism occurs in four forms: foodborne, wound, infant botulism, and adult intestinal toxemia. Botulinum toxin blocks acetylcholine release in a dose-dependent fashion, resulting in symmetrical, descending, and progressive muscle weakness. Delay in treatment may allow progression of paralysis.

Pathogens:
Clostridium botulinum
Clostridium butyricum
Clostridium baratii
botulinum neurotoxin (BoNT)
hyaluronidase/collagenase
pore-forming toxin

Drugs:
Penicillin G potassium
Penicillin G sodium

Parent group:
Anaerobic infection

Classification:
Human diseases in ICD-11 classification > 01 Certain infectious or parasitic diseases > Gastroenteritis or colitis of infectious origin > Bacterial foodborne intoxications > 1A11  Botulism
Genome-based classification of infectious diseases > Bacterial infections > Infections caused by Gram-positive bacteria
Infectious diseases by law in Japan [br08406.html]
Specified pathogens by law in Japan [br08416.html]

Cross-references:
ICD-11: 1A11
MeSH: D001906
MedlinePlus: 000598

References:
Zhang JC et al. Botulism, where are we now? Clin Toxicol (Phila) 48:867-79 (2010) doi:10.3109/15563650.2010.535003
Dembek ZF et al. Botulism: cause, effects, diagnosis, clinical and laboratory identification, and treatment modalities. Disaster Med Public Health Prep 1:122-34 (2007) doi:10.1097/DMP.0b013e318158c5fd
Brook I. Botulism: the challenge of diagnosis and treatment. Rev Neurol Dis 3:182-9 (2006)
Chalk C et al. Medical treatment for botulism. Cochrane Database Syst Rev CD008123 (2011) doi:10.1002/14651858.CD008123.pub2
Robinson RF and Nahata MC. Management of botulism. Ann Pharmacother 37:127-31 (2003) doi:10.1345/aph.1C034
